Relations of Homo sapiens LINC00607 in Comparative Toxicogenomics Database, through Pathway Commons

LINC00607 is affected by 4,4'-sulfonyldiphenol [PMID 31601247]; bisphenol A [PMID 31601247]; butanal [PMID 26079696].